AD progression by EVs from different cellular origins: (A) In the AD brain, pathological neuron-derived EVs (NDEs) promote AB aggregation by transporting monomers to extracellular sites
Extracellular Vesicles in Alzheimer’s Disease: Mechanisms, Biomarkers, and Therapeutic Engineering. Lian Wang, et al. Int J Mol Sci. 2026 May;27(9). PMC13163876, F5

Regulation of AD progression by EVs from different cellular origins: (A) In the AD brain, pathological neuron-derived EVs (NDEs) promote Aβ aggregation by transporting monomers to extracellular sites. In contrast, primary NDEs convert soluble Aβ into nontoxic protofibrils via glycosphingolipids, whereas exosomal phosphatidylserine aids in microglial uptake and Aβ clearance. (B) M2 microglia-derived EVs (M2-MDEs) enriched with miR-223 attenuate neuroinflammation and inhibit excessive autophagy via the PINK1/Parkin pathway. In contrast, pathological MDEs carrying PKM2, which is modulated by hnRNPA2B1 and Sepp1, exacerbate copper-induced neurotoxicity through the DLAT pathway in recipient neurons. (C) Intranasally or intravenously delivered mesenchymal stem cell-derived EVs (MSCEs) selectively target brain lesions in AD, facilitating microglial anti-inflammatory polarization, enhancing Aβ phagocytosis and promoting neurogenesis. (D) Neural stem cell-derived EVs (NSCEs) exhibit neuroprotective and neurogenic properties by reducing Aβ and p-tau accumulation via β-/γ-secretase, GSK3β, and CDK5 regulation. NSC-Exos suppress neuroinflammation, increase cell survival, and restore mitochondrial function through SIRT1-PGC1α signaling

Automatic matches of the figure's words to Homo sapiens gene names (unchecked): CDK5, NRF1, PINK1, BDNF, DLAT
